Transcription factor: REPIN1 (replication initiator 1)
Species: Homo sapiens
Database: OmniPath curated transcription factor targets

Targets, with the resources that list them (1):
- DBH (dopamine beta-hydroxylase): PAZAR; PMID 18338249
